SynGO synapse annotation of Rgs7bp
GO-CAM causal activity model. Organism: Mus musculus.
Rationale: Fig.5: "Subcellular localization of RGS7, Gβ5 and R7BP in PCs" - "Immunoparticles for R7BP were primarily detected at postsynaptic sites (89.7%; n = 3.266), with low labeling detected at presynaptic sites (10.3%; n = 377; Figures 5G,H). Postsynaptically, labeling for R7BP was mainly found associated with intracellular membranes at cytoplasmic sites in dendritic shafts and spines (72.1%; n = 2.628), with lower frequency along the plasma membrane (17.5%; n = 638; Figures 5G,H). Of the intracellular immunoparticles, most were found in dendritic shafts (66.7%; n = 2.431), and few of them in dendritic spines of PCs (5.4%; n = 197), as also happened for the R7BP immunoparticles along the plasma membrane (13.6%, n = 490 in dendritic shafts; and 4.1%; n = 148, in dendritic spines; Figures 5G,H).?. Experimental description: - "Six adults (P60) C57BL/6 mice obtained from the Animal House Facility, School of Medicine, University of Castilla-La Mancha, were used in this study"
Gene products: Rgs7bp

Annotated activities:
1. activity of Rgs7bp [PMID 27965545]
   occurs in: presynapse (part of cerebellum) [PMID 27965545]